Regulator: Adalimumab (Imraldi)
Type: antibody
Organism: Homo sapiens
Identifier: DB00051

Targets:
1. Adalimumab (Imraldi) (antibody) down-regulates the activity of TNF by binding. PMID 33125196